Category: 1 Monomer or homomultimer
Organism: Homo sapiens
Source: Lambert2018, binding mode

Members (1556):
ADNP, ADNP2, AEBP1, AEBP2, AHCTF1, AHDC1, AHR, AHRR, AIRE, AKAP8, AKAP8L, AKNA, ALX1, ALX3, ALX4, ANHX, ANKZF1, AR, ARGFX, ARHGAP35, ARID2, ARID3A, ARID3B, ARID3C, ARID5A, ARID5B, ARNT, ARNT2, ARX, ASCL1, ASCL2, ASCL4, ASCL5, ASH1L, ATF1, ATF2, ATF3, ATF4, ATF6, ATF6B, ATF7, ATMIN, ATOH1, ATOH7, ATOH8, BACH1, BACH2, BARHL1, BARHL2, BARX1
BARX2, BATF, BATF3, BBX, BCL11A, BCL11B, BCL6, BCL6B, BHLHA15, BHLHE22, BHLHE23, BHLHE40, BHLHE41, BMAL1, BNC1, BNC2, BPTF, BSX, CAMTA1, CAMTA2, CARF, CASZ1, CBLL2, CBX2, CC2D1A, CCDC17, CDC5L, CDX1, CDX2, CDX4, CEBPA, CEBPB, CEBPD, CEBPE, CEBPG, CEBPZ, CENPB, CENPBD1P, CGGBP1, CHAMP1, CHCHD3, CIC, CLOCK, CPEB1, CPXCR1, CREB1, CREB3, CREB3L1, CREB3L2, CREB3L3
CREB3L4, CREB5, CREBL2, CREBZF, CREM, CRX, CSRNP1, CSRNP2, CSRNP3, CTCF, CTCFL, CUX1, CUX2, CXXC1, CXXC4, CXXC5, DACH1, DACH2, DBP, DBX1, DBX2, DEAF1, DLX1, DLX2, DLX3, DLX4, DLX5, DLX6, DMBX1, DMRT1, DMRT2, DMRT3, DMRTA1, DMRTA2, DMRTC2, DMTF1, DNMT1, DNTTIP1, DOT1L, DPF1, DPF3, DPRX, DRGX, DUX1, DUX3, DUX4, DUXA, DZIP1, E2F1, E2F2
E2F3, E2F4, E2F5, E2F6, E2F7, E2F8, E4F1, EBF1, EBF2, EBF3, EBF4, EEA1, EGR1, EGR2, EGR3, EGR4, EHF, ELF1, ELF2, ELF3, ELF4, ELF5, ELK1, ELK3, ELK4, EMX1, EMX2, EN1, EN2, EOMES, EPAS1, ERF, ERG, ESR1, ESR2, ESRRA, ESRRB, ESRRG, ESX1, ETS1, ETS2, ETV1, ETV2, ETV3, ETV3L, ETV4, ETV5, ETV6, ETV7, EVX1
EVX2, FAM170A, FAM200B, FBXL19, FERD3L, FEV, FEZF1, FEZF2, FIGLA, FIZ1, FLI1, FLYWCH1, FOS, FOSB, FOSL1, FOSL2, FOXA1, FOXA2, FOXA3, FOXB1, FOXB2, FOXC1, FOXC2, FOXD1, FOXD2, FOXD3, FOXD4, FOXD4L1, FOXD4L3, FOXD4L4, FOXD4L5, FOXD4L6, FOXE1, FOXE3, FOXF1, FOXF2, FOXG1, FOXH1, FOXI1, FOXI2, FOXI3, FOXJ1, FOXJ2, FOXJ3, FOXK1, FOXK2, FOXL1, FOXL2, FOXM1, FOXN1
FOXN2, FOXN3, FOXN4, FOXO1, FOXO3, FOXO4, FOXO6, FOXP1, FOXP2, FOXP3, FOXP4, FOXQ1, FOXR1, FOXR2, FOXS1, GABPA, GATA1, GATA2, GATA3, GATA4, GATA5, GATA6, GATAD2A, GATAD2B, GBX1, GBX2, GCM1, GCM2, GFI1, GFI1B, GLI1, GLI2, GLI3, GLI4, GLIS1, GLIS2, GLIS3, GLMP, GLYR1, GMEB1, GMEB2, GPBP1, GPBP1L1, GRHL1, GRHL2, GRHL3, GSC, GSC2, GSX1, GSX2
GTF2I, GTF2IRD1, GTF2IRD2, GTF2IRD2B, GTF3A, GZF1, HAND2, HBP1, HDX, HELT, HES1, HES2, HES3, HES4, HES5, HES6, HES7, HESX1, HEY1, HEY2, HEYL, HHEX, HIC1, HIC2, HINFP, HIVEP1, HIVEP2, HIVEP3, HLF, HLX, HMBOX1, HMG20A, HMG20B, HMGA1, HMGA2, HMX1, HMX2, HMX3, HNF1A, HNF1B, HNF4A, HNF4G, HOMEZ, HOXA1, HOXA10, HOXA11, HOXA13, HOXA2, HOXA3, HOXA4
HOXA5, HOXA6, HOXA7, HOXA9, HOXB1, HOXB13, HOXB2, HOXB3, HOXB4, HOXB5, HOXB6, HOXB7, HOXB8, HOXB9, HOXC10, HOXC11, HOXC12, HOXC13, HOXC4, HOXC5, HOXC6, HOXC8, HOXC9, HOXD1, HOXD10, HOXD11, HOXD12, HOXD13, HOXD3, HOXD4, HOXD8, HOXD9, HSF1, HSF2, HSF4, HSF5, HSFX2, HSFY2, IKZF1, IKZF2, IKZF3, IKZF4, IKZF5, INSM1, INSM2, IRF1, IRF2, IRF3, IRF4, IRF5
IRF6, IRF7, IRF8, IRF9, IRX1, IRX2, IRX3, IRX4, IRX5, IRX6, ISL1, ISL2, ISX, JAZF1, JDP2, JRK, JRKL, JUN, JUNB, JUND, KAT7, KCMF1, KCNIP3, KDM2A, KDM2B, KDM5B, KIN, KLF1, KLF10, KLF11, KLF12, KLF13, KLF14, KLF15, KLF16, KLF17, KLF2, KLF3, KLF4, KLF5, KLF6, KLF7, KLF8, KLF9, KMT2A, KMT2B, L3MBTL1, L3MBTL3, L3MBTL4, LBX1
LBX2, LCOR, LCORL, LEF1, LEUTX, LHX1, LHX2, LHX3, LHX4, LHX5, LHX6, LHX8, LHX9, LIN28A, LIN28B, LIN54, LMX1A, LMX1B, LTF, MAF, MAFA, MAFB, MAFF, MAFG, MAFK, MAX, MAZ, MBNL2, MECOM, MEF2A, MEF2B, MEF2C, MEF2D, MEIS1, MEIS2, MEIS3, MEOX1, MEOX2, MESP1, MESP2, MGA, MITF, MIXL1, MKX, MLX, MLXIPL, MNT, MNX1, MSANTD1, MSANTD3
MSC, MSGN1, MSX1, MSX2, MTERF1, MTERF2, MTERF3, MTERF4, MTF1, MTF2, MYB, MYBL1, MYBL2, MYCN, MYF5, MYF6, MYNN, MYOD1, MYOG, MYPOP, MYRF, MYRFL, MYT1, MYT1L, MZF1, NACC2, NAIF1, NANOG, NANOGNB, NANOGP8, NEUROD1, NEUROD2, NEUROD4, NEUROD6, NEUROG1, NEUROG2, NEUROG3, NFAT5, NFATC1, NFATC2, NFATC3, NFATC4, NFE2, NFIA, NFIB, NFIC, NFIL3, NFIX, NFKB1, NFKB2
NFX1, NFXL1, NHLH1, NHLH2, NKRF, NKX1-1, NKX1-2, NKX2-1, NKX2-2, NKX2-3, NKX2-4, NKX2-5, NKX2-6, NKX2-8, NKX3-1, NKX3-2, NKX6-1, NKX6-2, NKX6-3, NME2, NOBOX, NOTO, NPAS2, NR1D1, NR1D2, NR1H4, NR1I2, NR1I3, NR2C1, NR2C2, NR2E1, NR2E3, NR2F1, NR2F2, NR2F6, NR3C1, NR3C2, NR4A1, NR4A2, NR4A3, NR5A1, NR5A2, NR6A1, NRF1, NRL, OLIG1, OLIG2, OLIG3, ONECUT1, ONECUT2
ONECUT3, OSR1, OSR2, OTP, OTX1, OTX2, OVOL1, OVOL2, OVOL3, PA2G4, PATZ1, PAX1, PAX2, PAX3, PAX4, PAX5, PAX6, PAX7, PAX8, PAX9, PBX1, PBX2, PBX3, PBX4, PCGF2, PCGF6, PDX1, PEG3, PGR, PHF1, PHF19, PHF20, PHF21A, PHOX2A, PHOX2B, PITX1, PITX2, PITX3, PKNOX1, PKNOX2, PLAG1, PLAGL1, PLAGL2, PLSCR1, POGK, POU1F1, POU2F1, POU2F2, POU2F3, POU3F1
POU3F2, POU3F3, POU3F4, POU4F1, POU4F2, POU4F3, POU5F1, POU5F1B, POU5F2, POU6F1, POU6F2, PPARA, PPARD, PPARG, PRDM1, PRDM10, PRDM12, PRDM13, PRDM14, PRDM15, PRDM16, PRDM2, PRDM4, PRDM5, PRDM6, PRDM8, PRDM9, PREB, PRMT3, PROP1, PROX1, PROX2, PRR12, PRRX1, PRRX2, PTF1A, PURA, PURB, PURG, RAG1, RARA, RARB, RARG, RAX, RAX2, RBAK, RBCK1, RBPJ, RBPJL, RBSN
REL, RELA, REPIN1, REST, RFX1, RFX2, RFX3, RFX4, RFX5, RFX6, RFX7, RFX8, RHOXF1, RHOXF2, RHOXF2B, RLF, RORA, RORB, RORC, RREB1, RUNX1, RUNX2, RUNX3, RXRA, RXRB, RXRG, SALL1, SALL2, SALL3, SALL4, SCAND3, SCMH1, SCML4, SCRT1, SCRT2, SCX, SEBOX, SETBP1, SGSM2, SHOX, SHOX2, SIX1, SIX2, SIX3, SIX4, SIX5, SIX6, SKI, SKIL, SKOR1
SKOR2, SLC2A4RG, SMAD3, SMAD4, SMAD5, SMYD3, SNAI1, SNAI2, SNAI3, SNAPC2, SNAPC4, SNAPC5, SOHLH2, SON, SOX1, SOX10, SOX11, SOX12, SOX13, SOX14, SOX15, SOX17, SOX18, SOX2, SOX21, SOX3, SOX30, SOX4, SOX5, SOX6, SOX7, SOX8, SOX9, SP1, SP100, SP110, SP140, SP140L, SP2, SP3, SP4, SP5, SP6, SP7, SP8, SP9, SPDEF, SPEN, SPI1, SPIB
SPIC, SPZ1, SRCAP, SREBF1, SREBF2, SRF, SRY, ST18, STAT1, STAT2, STAT3, STAT4, STAT5A, STAT5B, STAT6, TBP, TBPL2, TBR1, TBX1, TBX10, TBX15, TBX18, TBX19, TBX2, TBX20, TBX21, TBX22, TBX3, TBX4, TBX5, TBX6, TBXT, TCF12, TCF15, TCF20, TCF21, TCF23, TCF24, TCF3, TCF4, TCF7, TCF7L1, TCF7L2, TCFL5, TEAD1, TEAD2, TEAD3, TEAD4, TEF, TERB1
TERF1, TERF2, TET1, TET2, TET3, TFAP2A, TFAP2B, TFAP2C, TFAP2D, TFAP2E, TFAP4, TFCP2, TFCP2L1, TFE3, TFEB, TFEC, TGIF1, TGIF2, TGIF2LX, TGIF2LY, THAP1, THAP10, THAP11, THAP12, THAP2, THAP3, THAP4, THAP5, THAP6, THAP7, THAP8, THAP9, THRA, THRB, TIGD1, TIGD2, TIGD3, TIGD4, TIGD5, TIGD6, TIGD7, TLX1, TLX2, TLX3, TMF1, TOPORS, TP53, TP63, TP73, TPRX1
TRAFD1, TRERF1, TRPS1, TSC22D1, TSHZ1, TSHZ2, TSHZ3, TTF1, TWIST1, TWIST2, UBP1, UNCX, USF1, USF2, USF3, VAX1, VAX2, VDR, VENTX, VEZF1, VSX1, VSX2, WIZ, WT1, XBP1, XPA, YBX1, YBX2, YBX3, YY1, YY2, ZBED1, ZBED2, ZBED3, ZBED4, ZBED5, ZBED6, ZBTB1, ZBTB10, ZBTB11, ZBTB12, ZBTB14, ZBTB16, ZBTB17, ZBTB18, ZBTB2, ZBTB20, ZBTB21, ZBTB22, ZBTB24
ZBTB25, ZBTB26, ZBTB3, ZBTB32, ZBTB33, ZBTB34, ZBTB37, ZBTB38, ZBTB39, ZBTB4, ZBTB40, ZBTB41, ZBTB42, ZBTB43, ZBTB44, ZBTB45, ZBTB46, ZBTB47, ZBTB48, ZBTB49, ZBTB5, ZBTB6, ZBTB7A, ZBTB7B, ZBTB7C, ZBTB8A, ZBTB8B, ZBTB9, ZC3H8, ZEB1, ZEB2, ZFAT, ZFHX2, ZFHX3, ZFHX4, ZFP1, ZFP14, ZFP2, ZFP28, ZFP3, ZFP30, ZFP37, ZFP41, ZFP42, ZFP57, ZFP62, ZFP64, ZFP69, ZFP69B, ZFP82
ZFP90, ZFP91, ZFP92, ZFPM1, ZFPM2, ZFTA, ZFX, ZFY, ZGLP1, ZGPAT, ZHX1, ZHX2, ZHX3, ZIC1, ZIC2, ZIC3, ZIC4, ZIC5, ZIK1, ZIM2, ZIM3, ZKSCAN1, ZKSCAN2, ZKSCAN3, ZKSCAN4, ZKSCAN5, ZKSCAN7, ZKSCAN8, ZMAT1, ZMAT4, ZNF10, ZNF100, ZNF101, ZNF107, ZNF112, ZNF114, ZNF117, ZNF12, ZNF121, ZNF124, ZNF131, ZNF132, ZNF133, ZNF134, ZNF135, ZNF136, ZNF138, ZNF14, ZNF140, ZNF141
ZNF142, ZNF143, ZNF146, ZNF148, ZNF154, ZNF155, ZNF157, ZNF16, ZNF160, ZNF165, ZNF169, ZNF17, ZNF174, ZNF175, ZNF177, ZNF18, ZNF180, ZNF181, ZNF182, ZNF184, ZNF189, ZNF19, ZNF195, ZNF197, ZNF2, ZNF20, ZNF200, ZNF202, ZNF205, ZNF207, ZNF208, ZNF211, ZNF212, ZNF213, ZNF214, ZNF215, ZNF217, ZNF219, ZNF22, ZNF221, ZNF222, ZNF223, ZNF224, ZNF225, ZNF226, ZNF227, ZNF229, ZNF23, ZNF230, ZNF232
ZNF233, ZNF234, ZNF235, ZNF236, ZNF239, ZNF24, ZNF248, ZNF25, ZNF250, ZNF251, ZNF253, ZNF254, ZNF256, ZNF257, ZNF26, ZNF260, ZNF263, ZNF264, ZNF266, ZNF267, ZNF268, ZNF273, ZNF274, ZNF275, ZNF276, ZNF277, ZNF28, ZNF280A, ZNF280B, ZNF280C, ZNF280D, ZNF281, ZNF282, ZNF283, ZNF284, ZNF285, ZNF286A, ZNF286B, ZNF287, ZNF292, ZNF296, ZNF3, ZNF30, ZNF300, ZNF302, ZNF304, ZNF311, ZNF316, ZNF317, ZNF318
ZNF319, ZNF32, ZNF320, ZNF322, ZNF324, ZNF324B, ZNF326, ZNF329, ZNF331, ZNF333, ZNF334, ZNF335, ZNF337, ZNF33A, ZNF33B, ZNF34, ZNF341, ZNF343, ZNF345, ZNF346, ZNF347, ZNF35, ZNF350, ZNF354A, ZNF354B, ZNF354C, ZNF358, ZNF362, ZNF365, ZNF366, ZNF367, ZNF37A, ZNF382, ZNF383, ZNF384, ZNF385A, ZNF385B, ZNF385C, ZNF385D, ZNF391, ZNF394, ZNF395, ZNF396, ZNF397, ZNF398, ZNF404, ZNF407, ZNF408, ZNF41, ZNF410
ZNF414, ZNF415, ZNF416, ZNF417, ZNF418, ZNF419, ZNF420, ZNF423, ZNF425, ZNF426, ZNF428, ZNF429, ZNF43, ZNF430, ZNF431, ZNF432, ZNF433, ZNF436, ZNF438, ZNF439, ZNF44, ZNF440, ZNF441, ZNF442, ZNF443, ZNF444, ZNF445, ZNF446, ZNF449, ZNF45, ZNF451, ZNF454, ZNF460, ZNF461, ZNF462, ZNF467, ZNF468, ZNF469, ZNF470, ZNF471, ZNF473, ZNF474, ZNF479, ZNF48, ZNF480, ZNF483, ZNF484, ZNF485, ZNF486, ZNF487
ZNF488, ZNF490, ZNF491, ZNF492, ZNF493, ZNF496, ZNF497, ZNF500, ZNF501, ZNF502, ZNF503, ZNF506, ZNF507, ZNF510, ZNF511, ZNF512, ZNF512B, ZNF513, ZNF514, ZNF516, ZNF517, ZNF518A, ZNF518B, ZNF519, ZNF521, ZNF524, ZNF525, ZNF526, ZNF527, ZNF528, ZNF529, ZNF530, ZNF532, ZNF534, ZNF536, ZNF540, ZNF541, ZNF543, ZNF544, ZNF546, ZNF547, ZNF548, ZNF549, ZNF550, ZNF551, ZNF552, ZNF554, ZNF555, ZNF556, ZNF557
ZNF558, ZNF559, ZNF560, ZNF561, ZNF562, ZNF563, ZNF564, ZNF565, ZNF566, ZNF567, ZNF568, ZNF569, ZNF57, ZNF570, ZNF571, ZNF572, ZNF573, ZNF574, ZNF575, ZNF576, ZNF577, ZNF578, ZNF579, ZNF580, ZNF581, ZNF582, ZNF583, ZNF584, ZNF585A, ZNF585B, ZNF586, ZNF587, ZNF587B, ZNF589, ZNF592, ZNF594, ZNF595, ZNF596, ZNF597, ZNF598, ZNF599, ZNF600, ZNF605, ZNF606, ZNF607, ZNF608, ZNF609, ZNF610, ZNF611, ZNF613
ZNF614, ZNF615, ZNF616, ZNF618, ZNF619, ZNF620, ZNF621, ZNF623, ZNF624, ZNF625, ZNF626, ZNF627, ZNF628, ZNF629, ZNF630, ZNF639, ZNF641, ZNF644, ZNF646, ZNF648, ZNF649, ZNF652, ZNF653, ZNF654, ZNF655, ZNF658, ZNF66, ZNF660, ZNF662, ZNF664, ZNF665, ZNF667, ZNF668, ZNF669, ZNF670, ZNF671, ZNF672, ZNF674, ZNF675, ZNF676, ZNF677, ZNF678, ZNF679, ZNF680, ZNF681, ZNF682, ZNF683, ZNF684, ZNF687, ZNF688
ZNF689, ZNF69, ZNF691, ZNF692, ZNF695, ZNF696, ZNF697, ZNF699, ZNF7, ZNF70, ZNF700, ZNF701, ZNF703, ZNF704, ZNF705A, ZNF705B, ZNF705D, ZNF705EP, ZNF705G, ZNF706, ZNF707, ZNF708, ZNF709, ZNF71, ZNF710, ZNF711, ZNF713, ZNF714, ZNF716, ZNF717, ZNF718, ZNF721, ZNF724, ZNF726, ZNF727, ZNF728, ZNF729, ZNF730, ZNF732, ZNF735, ZNF736, ZNF737, ZNF74, ZNF740, ZNF746, ZNF747, ZNF749, ZNF750, ZNF75A, ZNF75D
ZNF76, ZNF761, ZNF763, ZNF764, ZNF765, ZNF766, ZNF768, ZNF77, ZNF770, ZNF771, ZNF772, ZNF773, ZNF774, ZNF775, ZNF776, ZNF777, ZNF778, ZNF780A, ZNF780B, ZNF781, ZNF782, ZNF783, ZNF784, ZNF785, ZNF786, ZNF787, ZNF788P, ZNF789, ZNF79, ZNF790, ZNF791, ZNF792, ZNF793, ZNF799, ZNF8, ZNF80, ZNF800, ZNF804A, ZNF804B, ZNF805, ZNF808, ZNF81, ZNF813, ZNF814, ZNF816, ZNF821, ZNF823, ZNF827, ZNF829, ZNF83
ZNF830, ZNF831, ZNF835, ZNF836, ZNF837, ZNF84, ZNF841, ZNF843, ZNF844, ZNF845, ZNF846, ZNF85, ZNF850, ZNF852, ZNF853, ZNF860, ZNF865, ZNF875, ZNF878, ZNF879, ZNF880, ZNF883, ZNF888, ZNF891, ZNF90, ZNF91, ZNF92, ZNF93, ZNF98, ZNF99, ZSCAN1, ZSCAN10, ZSCAN12, ZSCAN16, ZSCAN18, ZSCAN2, ZSCAN20, ZSCAN21, ZSCAN22, ZSCAN23, ZSCAN25, ZSCAN26, ZSCAN29, ZSCAN30, ZSCAN31, ZSCAN32, ZSCAN4, ZSCAN5A, ZSCAN5B, ZSCAN5C
ZSCAN9, ZUP1, ZXDA, ZXDB, ZXDC, ZZZ3